Relations of Homo sapiens LELP1 in Comparative Toxicogenomics Database, through Pathway Commons
This database curates links between chemicals and genes. Its gene-to-gene pairs are inferred by rule, often only because both genes are linked to the same chemical, so the cited papers may not show a direct effect.

LELP1 is affected by 4-\{[(5,5,8,8-tetramethyl-5,6,7,8-tetrahydronaphthalen-2-yl)carbonyl]amino\}benzoic acid [PMID 16982809]; CGP 52608 [PMID 28238834]; Lactic Acid [PMID 30851411]; Resveratrol [PMID 23557933]; Rosiglitazone [PMID 16982809]; amiodarone [PMID 19774075]; atrazine [PMID 22378314]; benzo[a]pyrene [PMID 27901495]; malathion [PMID 37047231]; paracetamol [PMID 22230336].
LELP1 is in a complex with RORA.